Pathway figure: ER stress-induced apoptotic pathways
Paper: Identification and Characterization of Endoplasmic Reticulum Stress-Induced Apoptosis In Vivo. Kezhong Zhang, et al. Methods Enzymol. ;442:395-419. PMC2865177, Figure 20.1
Possible Homo sapiens genes, matched automatically to the figure's text: BAX, TRAF2, EIF2A, ATF4, BCL2, ERO1A

Caption: ER stress-induced apoptotic pathways. Under ER stress, PERK is activated by homodimerization and autophosphorylation. Activated PERK phosphorylates eIF2α, which subsequently induces proapoptotic factors ATF4 and CHOP. CHOP induces expression of numerous genes encoding proapoptotic factors, including DR5, TRB3, CAVI, and BCL2 family proteins that promote mitochondria-mediated apoptosis. CHOP also induces expression of GADD34 and ERO1α, leading to apoptosis by promoting protein synthesis and oxidation in the stressed ER. On activation of the UPR, IRE1α recruits TRAF2 and leads to activation of the JNK-mediated apoptotic pathway. ER stress induces BAX and BAK localization and oligomerization at the ER, which promotes calcium efflux into the cytoplasm. Calcium uptake into the mitochondrial matrix depolarizes the inner membrane and leads to transition of the outer membrane permeability pore. This causes cytochrome c release and Apaf-1-dependent activation of the apoptosome, leading to apoptosis. In addition, it has been proposed that ER stress induces dissociation of TRAF2 from procaspase-12 residing on the ER membrane, allowing caspase-12 activation to mediate apoptosis. Mito, mitochondria; Cyt-C, cytochrome c; pCP12, procaspase-12; CP12, caspase-12; CP9, caspase-9; CP-3, caspase-3.
